Regulation of viperin expression
Viperin: a multifunctional, interferon-inducible protein that regulates virus replication. Jun-Young Seo, et al. Cell Host Microbe. ;10(6):534-539. PMC3246677, Figure 2

Regulation of viperin expression. Viperin induction is mediated by both the classical IFN-stimulated gene induction pathway and the IFN-independent pathway. The IFN-mediated viperin gene expression is regulated by ISGF3 (left panel), while IFN-independent viperin gene expression is regulated by IRF1 and IRF3, which can be activated by viral factors or by the peroxisomal MAVS signaling pathway.

Possible Homo sapiens genes, matched automatically to the figure's text: IFNR, RIGI, TLR3, TLR4, MAVS, IRF3, IRF7, IRF1
